XAB2 (Homo sapiens): relations recorded in Comparative Toxicogenomics Database

XAB2 is affected by 5-aza-2'-deoxycytidine [PMID 17908484]; N(alpha)-methyl-L-tryptophan [PMID 31054353]; acrylamide [PMID 32763439]; aristolochic acid A [PMID 33212167]; atrazine [PMID 22378314]; benzo[a]pyrene [PMID 20106945, 20498004, 27901495]; bis(2-chloroethyl) sulfide [PMID 33491125]; bisphenol A [PMID 31601247]; cyclosporin A [PMID 25562108]; cylindrospermopsin [PMID 24921660]; ivermectin [PMID 32959892]; urethane [PMID 28818685].